Reaction: C80 dolichol diphosphate (MNXM726933) + a [protein]-L-asparagine-[oligosaccharide] (MNXM731913) = dolichyl diphosphooligosaccharide (MNXM738534) + L-asparagine residue (MNXM7711)
Not balanced or not checked.
Compounds:
- C80 dolichol diphosphate (MNXM726933; metacycM:CPD-17851), C80H131O7P2, charge -3, SMILES CC(C)=CCC/C(C)=C/CC/C(C)=C/CC/C(C)=C\CC/C(C)=C\CC/C(C)=C\CC/C(C)=C\CC/C(C)=C\CC/C(C)=C\CC/C(C)=C\CC/C(C)=C\CC/C(C)=C\CC/C(C)=C\CC/C(C)=C\CC/C(C)=C\CCC(C)CCOP(=O)([O-])OP(=O)([O-])[O-]
- a [protein]-L-asparagine-[oligosaccharide] (MNXM731913; metacycM:Glycoprotein-Asn-oligosaccharides), C4H5N2O2*3, charge 0, SMILES [*]NC(=O)C[C@H](N[*])C([*])=O
- dolichyl diphosphooligosaccharide (MNXM738534; metacycM:OLIGOSACCHARIDE-DIPHOSPHODOLICHOL), C80H131O7P2*, charge -2, SMILES [*]OP(=O)([O-])OP(=O)([O-])OCCC(C)CC/C=C(/C)CC/C=C(/C)CC/C=C(/C)CC/C=C(/C)CC/C=C(/C)CC/C=C(/C)CC/C=C(/C)CC/C=C(/C)CC/C=C(/C)CC/C=C(/C)CC/C=C(/C)CC/C=C(/C)CC/C=C(\C)CC/C=C(\C)CCC=C(C)C
- L-asparagine residue (MNXM7711; chebi:50347), C4H6N2O2*2, charge 0, SMILES [*]N[C@@H](CC(N)=O)C([*])=O

The same reaction in each source database:
- MetaCyc: dolichyl diphosphooligosaccharide + a [protein]-L-asparagine = a dolichyl diphosphate + a [protein]-L-asparagine-[oligosaccharide] + H+

Names: dolichyl-diphosphooligosaccharide--protein glycotransferase
EC numbers: 2.4.99.18 (dolichyl-diphosphooligosaccharide--protein glycotransferase)
Source identifiers: MetaCyc RXN-16761
MetaNetX MNXR120360
